benz(a)anthracene
Caenorhabditis elegans, Comparative Toxicogenomics Database, MeSH C030935

Interactions in context:
- [benz(a)anthracene co-treated with benzo(b)fluoranthene co-treated with benzo(k)fluoranthene co-treated with Benzo(a)pyrene co-treated with indeno(1,2,3-cd)pyrene co-treated with 1,12-benzoperylene co-treated with 1,2,5,6-dibenzanthracene] results in decreased expression of AMA-1 mRNA (PMID 21381052)
- [benz(a)anthracene co-treated with benzo(b)fluoranthene co-treated with benzo(k)fluoranthene co-treated with Benzo(a)pyrene co-treated with indeno(1,2,3-cd)pyrene co-treated with 1,12-benzoperylene co-treated with 1,2,5,6-dibenzanthracene] results in decreased expression of HSP-90 mRNA (PMID 21381052)
- [benz(a)anthracene co-treated with benzo(b)fluoranthene co-treated with benzo(k)fluoranthene co-treated with Benzo(a)pyrene co-treated with indeno(1,2,3-cd)pyrene co-treated with 1,12-benzoperylene co-treated with 1,2,5,6-dibenzanthracene] results in decreased expression of VIT-5 mRNA (PMID 21381052)
